flavonoid 4'-O-methyltransferase
EC 2.1.1.231
Class: Transferases > Transferring one-carbon groups > Methyltransferases
Systematic name: S-adenosyl-L-methionine:flavonoid 4'-O-methyltransferase
Also called: SOMT-2; 4'-hydroxyisoflavone methyltransferase

Reaction
- S-adenosyl-L-methionine + a 4'-hydroxyflavanone = S-adenosyl-L-homocysteine + a 4'-methoxyflavanone

Reactions in KEGG
- S-Adenosyl-L-methionine + 4'-Hydroxyflavanone <=> S-Adenosyl-L-homocysteine + 4'-Methoxyflavanone (R09792)
- Naringenin + S-Adenosyl-L-methionine <=> Isosakuranetin + S-Adenosyl-L-homocysteine (R12213)

Substrates
- S-adenosyl-L-methionine; 4'-hydroxyflavanone

Products
- S-adenosyl-L-homocysteine; 4'-methoxyflavanone

Pathways
- Flavonoid biosynthesis (map00941)
- Biosynthesis of secondary metabolites (map01110)

Comment
- The enzyme catalyses the 4'-methylation of naringenin. In vitro it catalyses the 4'-methylation of apigenin, quercetin, daidzein and genistein.

Orthologs
- flavonoid 4'-O-methyltransferase (SOMT-2, K23053)

History
- EC 2.1.1.231 created 2011

References
- Kim DH et al. Regiospecific methylation of naringenin to ponciretin by soybean O-methyltransferase expressed in Escherichia coli. J Biotechnol 119:155-62 (2005) PMID:15961179
